SBML model, repository egonw/lipidmaps-wp-curation: WP4524
Converted automatically from a diagram. The converter did not recognize some arrows, so a reaction below may stand for an inhibition or another kind of link.

Publication: PMID 21802064

The development of sexual organs in humans is still not completely understood at the molecular level, controlled through the chromosomal difference between men and women. Steroids related to sexual development can have a temporary or permanent effects. Androgens are the leading compounds differentiating between (among other sexual organs) the internal and external genitalia of men. Next to the classical pathway of androgen synthesis (see [https://www.wikipathways.org/index.php/Pathway:WP4523]), alternative pathways are known, which make use of either selective expression patterns of isoenzymes or alternate enzymes. As an alternative, a socalled 'backdoor pathway', which can create dihydrotestosterone (DHT), skipping testosterone. Several enzymes between the classical and backdoor pathway are shared, however the later one utilises one unique enzyme, 3-alpha hydroxysteroid dehydrogenase 3 (gene: AKR1C2). Even though the relevance of this backdoor pathway for humans is not completely clear yet, mutations in the human AKR1C2 gene can lead to disordered sexual differentiation. This finding would indicate that both the classical and the alternative pathway are needed for normal development of male genitalia in humans. For more information on androgens, see Hiort (2013 [https://www.ncbi.nlm.nih.gov/pubmed/23800242]), and for more information on the disease linked to this pathway, please visit Chapter 37 of the book of Blau (ISBN 3642403360 (978-3642403361)).
[MODIFICATION:c9d1a] Invalid interaction type. [MODIFICATION:a2369] Invalid interaction type. [MODIFICATION:d1eb5] Invalid interaction type. [MODIFICATION:id96a6c5d4] Invalid interaction type. [MODIFICATION:fa417] Invalid interaction type. [ARROW:d34f8] Invalid interaction type "ARROW" as an output from reaction. [ARROW:e63c0] Invalid interaction type "ARROW" as an output from reaction. [ARROW:f8d41] Invalid interaction type "ARROW" as an output from reaction. [ARROW:c7e5d] Invalid interaction type "ARROW" as an output from reaction. [ARROW:f280b] Invalid interaction type "ARROW" as an output from reaction. [ARROW:c87ba] Invalid interaction type "ARROW" as an output from reaction. [Label:bcab5] Label cannot be part of reaction. Tranforming to Unknown [Label:f4b12] Label cannot be part of reaction. Tranforming to Unknown [Label:c1370] Label cannot be part of reaction. Tranforming to Unknown [Label:ae7cc] Label cannot be part of reaction. Tranforming to Unknown [Label:ce7a5] Label cannot be part of reaction. Tranforming to Unknown [Label:b5e89] Label cannot be part of reaction. Tranforming to Unknown [Label:db130] Label cannot be part of reaction. Tranforming to Unknown [-:-] Miriam data (PUBMED: 26668369) for iddad61340 already exists. Ignoring... [-:-] Miriam data (PUBMED: 26587646) for iddad61340 already exists. Ignoring... [PositiveInfluenceReaction:a2369] Reaction should contain only one reactant and one product. [PositiveInfluenceReaction:d1eb5] Reaction should contain only one reactant and one product. [PositiveInfluenceReaction:id96a6c5d4] Reaction should contain only one reactant and one product. [-:-] Miriam data (PUBMED: 26668369) for id9f8485dd already exists. Ignoring... [-:-] Miriam data (PUBMED: 10998348) for id8edc92cf already exists. Ignoring... [-:-] Miriam data (PUBMED: 25577493) for id8edc92cf already exists. Ignoring... [-:-] Miriam data (PUBMED: 2339109) for id90bf9399 already exists. Ignoring... [PositiveInfluenceReaction:c9d1a] Reaction should contain only one reactant and one product. [-:-] Miriam data (PUBMED: 26668369) for id34610595 already exists. Ignoring... [-:-] Miriam data (PUBMED: 26668369) for ideb99453a already exists. Ignoring... [PositiveInfluenceReaction:fa417] Reaction should contain only one reactant and one product. [-:-] Miriam data (PUBMED: 10998348) for id4389ef0a already exists. Ignoring... [-:-] Miriam data (PUBMED: 10998348) for id4389ef0a already exists. Ignoring... [UnknownPositiveInfluenceReaction:id63351752] Reaction should contain only one reactant and one product. [Complex:e7608] Empty element is invalid [Complex:d4be6] Empty element is invalid [BiopaxReference:dff] Publication type is not supported.


Species
- 3-alpha-Hydroxysteroid
dehydrogenase deficiency: symbol species_0; initial 0; OMIM:614279. AKA pseudovaginal perineoscrotal hypospadia
- POR: symbol species_1; initial 0; UniProt P16435 POR. Function:"This enzyme is required for electron transfer from NADP to cytochrome P450 in microsomes" [https://www.uniprot.org/uniprot/P16435]
- androst-4-ene-
3,17-dione: symbol species_2; initial 0; CHEBI:16422
- P450 oxidoreductase
 deficiency: symbol species_3; initial 0; OMIM:613571. AKA pseudovaginal perineoscrotal hypospadia
- POR: symbol species_4; initial 0; UniProt P16435 POR
- P450c17: symbol species_5; initial 0; Ensembl ENSG00000148795
- c7e2a: symbol species_6; initial 0
- AKR1C2: symbol species_7; initial 0; UniProt P52895 AKR1C2. Responsible protein found through Rhea (not part of Blau book)
- P450c17: symbol species_8; initial 0; Ensembl ENSG00000148795
- 17,20-lyase deficiency: symbol species_9; initial 0; OMIM:202110. AKA pseudovaginal perineoscrotal hypospadia
- 5-alpha-reductase 1: symbol species_10; initial 0; Ensembl ENSG00000277893
- NADP+: symbol species_11; initial 0; CHEBI:58349
- db883: symbol species_12; initial 0
- STAR: symbol species_13; initial 0; Ensembl ENSG00000147465
- AKR1C4: symbol species_14; initial 0; Ensembl ENSG00000198610
- Androstanedione: symbol species_15; initial 0; CHEBI:15994
- 17-beta-HSD3: symbol species_16; initial 0; Ensembl ENSG00000130948
- NADPH: symbol species_17; initial 0; CHEBI:57783
- Androstenedione: symbol species_18; initial 0; CHEBI:16422
- d8e2b: symbol species_19; initial 0
- Progesterone: symbol species_20; initial 0; CHEBI:17026
- b78ec: symbol species_21; initial 0
- 3 HSD: symbol species_22; initial 0; UniProt P26439 HSD3B2. Aka HSD3B2; 3 beta-hydroxysteroid dehydrogenase type II
- Androsterone: symbol species_23; initial 0; CHEBI:16032
- P450c17: symbol species_24; initial 0; UniProt P05093 CYP17A1. Function:"Conversion of pregnenolone and progesterone to their 17-alpha-hydroxylated products and subsequently to dehydroepiandrosterone (DHEA) and androstenedione. Catalyzes both the 17-alpha-hydroxylation and the 17,20-lyase reaction. Involved in sexual development during fetal life and at puberty" [https://www.uniprot.org/uniprot/P05093]
- Cytb5: symbol species_25; initial 0; UniProt P00167 CYB5A
- NAD+: symbol species_26; initial 0; CHEBI:57540
- P450c17: symbol species_27; initial 0; Ensembl ENSG00000148795
- 5-alpha-reductase 2: symbol species_28; initial 0; UniProt P31213 SRD5A2
- 17-beta-hydroxysteroid
dehydrogenase deficiency: symbol species_29; initial 0; OMIM:264300. AKA pseudovaginal perineoscrotal hypospadia
- 5-alpha-reductase
type II deficiency: symbol species_30; initial 0; OMIM:264600. AKA pseudovaginal perineoscrotal hypospadia
- Pregnenolone: symbol species_31; initial 0; CHEBI:16581
- P450c17: symbol species_32; initial 0; Ensembl ENSG00000148795
- Androstanediol: symbol species_33; initial 0; CHEBI:27727
- P450c17: symbol species_34; initial 0; Ensembl ENSG00000148795
- 17-Hydroxyallopregnanolone: symbol species_35; initial 0; CHEBI:11909
- RODH: symbol species_36; initial 0; UniProt O14756 HSD17B6
- 46,XY sex reversal 8: symbol species_37; initial 0; OMIM:614279. AKA pseudovaginal perineoscrotal hypospadia
- Cholesterol: symbol species_38; initial 0; CHEBI:16113
- AKR1C2/4: symbol species_39; initial 0; Ensembl ENSG00000151632
- 3-beta-HSD: symbol species_40; initial 0; Ensembl ENSG00000203859
- DHEA: symbol species_41; initial 0; CHEBI:28689
- Testosterone: symbol species_42; initial 0; CHEBI:17347
- 17-Hydroxypregnenolone: symbol species_43; initial 0
- Dihydrotestosterone (DHT): symbol species_44; initial 0; CHEBI:16330
- 17-Hydroxyprogesterone: symbol species_45; initial 0; HMDB HMDB0000374
- NADH: symbol species_46; initial 0; CHEBI:57945
- 17-beta-hydroxysteroid
dehydrogenase deficiency: symbol species_47; initial 0; OMIM:264300
- P450scc: symbol species_48; initial 0; Ensembl ENSG00000140459
- 17-hydroxydihydroprogesterone: symbol species_49; initial 0; CHEBI:36723
- 17-beta-HSD: symbol species_50; initial 0; Ensembl ENSG00000130948

Reactions
1. id2cb445a7 (biochemical reaction): 17-Hydroxyallopregnanolone => Androsterone
   catalyst: d8e2b
   **No Rhea available
2. id63351752: 17-Hydroxyprogesterone => Androstenedione
   catalyst: P450c17 (species_5)
3. id437665bf (biochemical reaction): Progesterone => androst-4-ene-
3,17-dione
   catalyst: P450c17 (species_24)
   rhea 14754
4. id5d10d187 (biochemical reaction): Androstanedione + NAD+ => Dihydrotestosterone (DHT) + NADH
   rhea 41993, PMID 12917011, PMID 11294878
5. id72640af (biochemical reaction): 17-hydroxydihydroprogesterone => 17-Hydroxyallopregnanolone + 46,XY sex reversal 8
   catalyst: AKR1C2/4
   **No Rhea available
6. ideb99453a (biochemical reaction): Pregnenolone => 17-Hydroxypregnenolone
   catalyst: P450c17 (species_5)
   rhea 50237, PMID 26668369, PMID 19661994, PMID 9452426, PMID 11329262
7. id9f8485dd (biochemical reaction): Progesterone => 17-Hydroxyprogesterone
   catalyst: P450c17 (species_24)
   rhea 46309, PMID 26668369, PMID 14640697, PMID 21586563, PMID 9452426
8. id4389ef0a (biochemical reaction): Androsterone + NADP+ => Androstanedione + NADPH + 3-alpha-Hydroxysteroid
dehydrogenase deficiency
   catalyst: AKR1C2
   rhea 20378, PMID 10998348
9. a2369: P450c17 (species_8) => P450c17 (species_24)
   catalyst: POR (species_1)
   rhea 24041, PMID 19661994
10. e3ade (catalysis): d8e2b => P450 oxidoreductase
 deficiency
11. ide98cb2fa (biochemical reaction): Cholesterol => Pregnenolone
   catalyst: db883
   rhea 35740, PMID 21159775, PMID 1238395, PMID 21636783, PMID 7217084
12. ide5c0716e (biochemical reaction): Androsterone => Androstanediol + 17-beta-hydroxysteroid
dehydrogenase deficiency (species_29)
   catalyst: 17-beta-HSD
   **No Rhea available
13. idd7e06f70 (biochemical reaction): Androsterone + NAD+ => Androstanedione + 3-alpha-Hydroxysteroid
dehydrogenase deficiency + NADH
   catalyst: AKR1C2
   rhea 20382, PMID 11294878, PMID 11360992, PMID 10998348
14. id96a6c5d4: P450c17 (species_8) => P450c17 (species_5)
   catalyst: POR (species_1)
   rhea 24041, PMID 19661994
15. id8edc92cf (biochemical reaction): Androstenedione => Testosterone + 17-beta-hydroxysteroid
dehydrogenase deficiency (species_47)
   catalyst: 17-beta-HSD3
   rhea 14983, PMID 16216911, PMID 10998348, PMID 25577493
16. fa417: P450c17 (species_8) => P450c17 (species_34)
   catalyst: POR (species_1)
   rhea 24041, PMID 19661994
17. id4aee0e2a (biochemical reaction): Androstanediol => Dihydrotestosterone (DHT)
   catalyst: b78ec
18. id7a4e6b0d (biochemical reaction): Androstanedione + NADP+ => Dihydrotestosterone (DHT) + NADPH
   rhea 42121, PMID 16216911, PMID 10998348, PMID 25577493
19. idea4bf73d (biochemical reaction): 17-Hydroxyprogesterone => 17-hydroxydihydroprogesterone
   catalyst: 5-alpha-reductase 1
   **No Rhea available
20. d1eb5: P450c17 (species_8) => P450c17 (species_27)
   catalyst: POR (species_1)
   rhea 24041, PMID 19661994
21. iddad61340 (biochemical reaction): 17-Hydroxypregnenolone => DHEA
   catalyst: c7e2a
   rhea 50245, PMID 26976652, PMID 26668369, PMID 26587646, PMID 27339894
22. id34610595 (biochemical reaction): 17-Hydroxyprogesterone => Androstenedione
   catalyst: P450c17 (species_34)
   rhea 14754, PMID 18707589, PMID 26668369, PMID 17386955
23. idd7b10afc (biochemical reaction): DHEA => Androstenedione
   catalyst: 3-beta-HSD
24. id90bf9399 (biochemical reaction): Testosterone => Dihydrotestosterone (DHT) + 5-alpha-reductase
type II deficiency
   catalyst: 5-alpha-reductase 2
   rhea 50822, PMID 2339109, PMID 26855069, PMID 10898110
25. id9fb20bd4 (biochemical reaction): Androstenedione => Androstanedione
   rhea 50817, PMID 26855069
26. c9d1a: P450c17 (species_8) => P450c17 (species_5)
   catalyst: POR (species_1)
   rhea 24041, PMID 19661994
27. id5d535044 (biochemical reaction): Pregnenolone => Progesterone
   catalyst: 3 HSD
   rhea 24077
28. id6971a570 (biochemical reaction): 17-Hydroxypregnenolone => 17-Hydroxyprogesterone
   catalyst: 3-beta-HSD
   rhea 24077
   Specific Rhea for this reaction is not available at the moment; added Rhea for compounds classes reaction
29. ebb63 (catalysis): P450c17 (species_32) => 17,20-lyase deficiency